(5R)-carbapenem carboxylate biosynthesis (BRENDA pathway; reactions matched in BKMS-react)

-  (EC 1.14.20); (5R)-carbapenem-3-carboxylate synthase (EC 1.14.20.3): (3S,5S)-carbapenam-3-carboxylate + 2-oxoglutarate + O2 = (5R)-carbapen-2-em-3-carboxylate + succinate + CO2 + H2O
   note: natural substrates
   ids: MetaCyc RXN-8949; BRENDA BR50588
- carboxymethylproline synthase (EC 2.3.1.226): malonyl-CoA + (S)-1-pyrroline-5-carboxylate + H2O = CoA + (2S,5S)-5-carboxymethylproline + CO2
   note: natural substrates
   ids: MetaCyc RXN-8947; SABIO-RK 7117; BRENDA BR50641
- proline dehydrogenase (EC 1.5.5.2) [Homo sapiens PRODH2, PRODH; Mus musculus Prodh2, Prodh; Saccharomyces cerevisiae S288C PUT1; Escherichia coli K-12 putA; Arabidopsis thaliana POX1, POX2; Bacillus subtilis subsp. subtilis str. 168 fadM, putB]; proline dehydrogenase (acceptor) (EC 1.5.99.B2): L-proline + a quinone = (S)-1-pyrroline-5-carboxylate + a quinol
   note: natural substrates
   ids: KEGG R01253; BRENDA BR36918
- carbapenam-3-carboxylate synthase (EC 6.3.3.6): ATP + (2S,5S)-5-carboxymethylproline = AMP + diphosphate + (3S,5S)-carbapenam 3-carboxylate
   note: natural substrates
   ids: MetaCyc RXN-8948; BRENDA BR50731
Gene names in square brackets are Swiss-Prot proteins with that EC number.